Pathway: tricarboxylic acid cycle
Organism: Deinococcus radiodurans (strain ATCC 13939 / DSM 20539 / JCM 16871 / CCUG 27074 / LMG 4051 / NBRC 15346 / NCIMB 9279 / VKM B-1422 / R1)

Class: Carbohydrate metabolism

Sub-pathway: (S)-malate from fumarate
Step 1 of 1: Fumarate hydratase class II, gene fumC (DR_2627), UniProt Q9RR70, EC 4.2.1.2
  (S)-malate = fumarate + H2O [RHEA:12460]
  Location: Cytoplasm
  Function: Involved in the TCA cycle. Catalyzes the stereospecific interconversion of fumarate to L-malate.
  Evidence for the pathway: by sequence model

Sub-pathway: isocitrate from oxaloacetate
Step 1 of 2: Citrate synthase, gene gltA (DR_0757), UniProt Q9RWB2, EC 2.3.3.16
  oxaloacetate + acetyl-CoA + H2O = citrate + CoA + H(+) [RHEA:16845]
Step 2 of 2: Aconitate hydratase A, gene acn (DR_1720), UniProt Q9RTN7, EC 4.2.1.3, 4.2.1.99
  citrate = D-threo-isocitrate [RHEA:10336]
  (2S,3R)-3-hydroxybutane-1,2,3-tricarboxylate = 2-methyl-cis-aconitate + H2O [RHEA:17941]
  Cofactors: [4Fe-4S] cluster
  Function: Involved in the catabolism of short chain fatty acids (SCFA) via the tricarboxylic acid (TCA)(acetyl degradation route) and probably the 2-methylcitrate cycle I (propionate degradation route). Catalyzes the reversible isomerization of citrate to isocitrate via cis-aconitate. Could catalyze the hydration of 2-methyl-cis-aconitate to yield (2R,3S)-2-methylisocitrate. The apo form of AcnA functions as a RNA-binding regulatory protein.
  Evidence for the pathway: by similarity

Sub-pathway: succinate from succinyl-CoA (ligase route)
Step 1 of 1: Succinate--CoA ligase [ADP-forming] subunit beta, gene sucC (DR_1247), UniProt Q9RUY3, EC 6.2.1.5
  succinyl-CoA + ADP + phosphate => succinate + ATP + CoA [RHEA:17661]
  succinyl-CoA + GDP + phosphate => GTP + succinate + CoA [RHEA:22120]
  Cofactors: Mg(2+)
  Evidence for the pathway: by sequence model
